Schematic model of AA release in endothelial cells
Reduced expression of adipose triglyceride lipase decreases arachidonic acid release and prostacyclin secretion in human aortic endothelial cells. Monika Riederer, et al. Arch Physiol Biochem. 2017;123(4):249-253. PMC5942144, Figure 3

Schematic model of AA release in endothelial cells. In addition to the release of AA from PL stores (e.g. by the action of cPLA2, iPLA2, PLC, and ATGL phospholipase), our data provide evidence that AA is also released from TG pools (by ATGL) and might be directly metabolised to prostaglandins (by the action of COX enzymes). Alternatively, and especially evident upon stimulation with A23187, ATGL releases AA which is reincorporated into the PL pool (by the Kennedy pathway or the Lands cycle, respectively). Thus ATGL seems to be involved in the replenishment of the PL pool with AA.

Text mining of the figure suggests these Homo sapiens genes: COX10, PNPLA2, COX7B2, COX11, COX15, COX8A, COX4I1, COX17, COX7B, COX6A2, COX8C, COX7A1, COX7A2, COX6B2, KAT5, COX6B1, COX6A1, PLA2G6, COX4I2, COX5B, TG, COX5A
